Operon: aas-lplT
Species: Escherichia coli K-12 MG1655
Database: RegulonDB 14.5
Location: 2972669-2976014, reverse strand
Promoter sequences: the transcription start is the capital letter

Genes in order:
1. aas (b2836): fused 2-acylglycerophosphoethanolamine acyltransferase/acyl-acyl carrier protein synthetase
2. lplT (b2835): lysophospholipid transporter

Transcription units:
- aas, lplT. Weak evidence.
